DUSP10 (Homo sapiens): relations recorded in PhosphoSitePlus

DUSP10 has its phosphorylation controlled by MTOR [PMID 25568665].